Text mining of the figure suggests these Homo sapiens genes: IRS1, IRS2, TSC2, TSC1, GSK3B, MTOR, PDX1, ATF3, MAF

Caption: The mechanisms by which β-cell failure an apoptosis occur are complex, not completely unraveled and involve the interplay of numerous factors and conditions. These factors are summarized in Figure 1. Glucotoxicity and lipotoxicity lead to the production of ROS, which activate JNK. JNK activity leads to a decrease in IRS signaling and may directly be involved in decreased Pdx-1 activity by nucleus to cytoplasmic translocation []. In addition, glucose and FA have both been found to induce ER stress. Chronic glucose elevation inhibits FA oxidation and favors the generation of ceramide and lipid partitioning which ultimately results in β-cell dysfunction and apoptosis. AMPK activation promotes fatty acid oxidation by phosphorylation and inhibition of acetyl-Coa carboxylase or via down regulation of the transcription factor sterol-regulatory-element-binding-protein-1c (SREBP1c) and subsequent decreases in acetyl-Coa carboxylase. Glucose and FA also activate the UPR response and induce ER stress. The ER stress response and its effectors are activated in response to misfolded proteins in order to protect β-cell from apoptosis; however, activation of these processes under conditions of long-term elevation of FFA and glucose can lead to β-cell dysfunction and ultimately apoptosis. Activation of ER stress leads to inhibition of insulin mRNA and protein expression and may also be pro-apoptotic. The mechanisms for induction of apoptosis by ER stress are not completely known but induction of CHOP is an important component. In addition, induction of ATF3 and SREBP can downregulate IRS signaling by repressing IRS2 transcription. One interesting finding is that inhibition of IRS signaling seems to be a common pathway induced by the majority of the mechanisms described for β-cell failure. On additional event is the increase in mTOR signaling by nutrient excess (glucose). This results in negative feed back inhibition on IRS1 and possibly IRS2 by activation of S6K signaling. The decrease in IRS signaling induces GSK3β and FoxO1 function. Activation of these molecules ultimately reduces Pdx1 levels and increases the levels of the cell cycle inhibitor p27.
Paper: β-cell Failure as a Complication of Diabetes. KJ Chang-Chen, et al. Rev Endocr Metab Disord. ;9(4):329-343. PMC4456188, F1
Pathway figure: Mechanisms by which Beta-cell failure an apoptosis occur are complex, not completely unraveled and involve the interplay of numerous factors and conditions
